Pathway figure: Metabolic characterization of the MEP pathway in E
Paper: Investigation of the methylerythritol 4-phosphate pathway for microbial terpenoid production through metabolic control analysis. Daniel Christoph Volke, et al. Microb Cell Fact. 2019;18:192. PMC6833178, F8

Caption: Metabolic characterization of the MEP pathway in E. coli expressing isoprene synthase and isopentenyl pyrophosphate isomerase from a plasmid. The intracellular metabolite concentrations, secretion rate of metabolites and isoprene production rate are plotted against dxs expression. The expression strength of dxs was modulated by randomization of its ribosome-binding site. DXP 1-deoxy-d-xylulose 5-phosphate, MEP 2-C-methyl-d-erythritol 4-phosphate, MEcPP 2-C-methyl-d-erythritol 2,4-cyclopyrophosphate, ME-CDP 4-diphosphocytidyl-2-C-methylerythritol, MEP-CDP 4-diphosphocytidyl-2-C-methyl-d-erythritol 2-phosphate, HMBPP 4-hydroxy-3-methyl-but-2-enyl pyrophosphate, IPP isopentenyl pyrophosphate, DMAPP dimethylallyl pyrophosphate, GAP glyceraldehyde 3-phosphate, Dxs DXP synthase, Dxr DXP reductoisomerase, IspD MEP cytidylyltransferase, IspE ME-CDP kinase, IspF MEcPP synthase, IspG HMBPP synthase, IspH HMBPP reductase, Idi isopentenyl diphosphate isomerase, IspS isoprene synthase
